isospaglumic acid
Homo sapiens, Comparative Toxicogenomics Database, MeSH C027172

Isospaglumic acid binds to protein:
- FOLH1 (PMID 24508213)

Interactions in context:
- [2-(3-(1,3-dicarboxypropyl)ureido)pentanedioic acid binds to Aminocaproic Acid binds to 1-(1,3-carboxypropyl)-4,7-carboxymethyl-1,4,7-triazacyclononane binds to Valerates binds to bombesin (7-14) binds to Copper] inhibits the reaction [isospaglumic acid binds to FOLH1 protein] (PMID 24508213)

Effects on cell and tissue processes:
- [Ribavirin affects peptide metabolic process] which results in decreased abundance of isospaglumic acid, in Lung, Cell Line, Tumor (PMID 36529159)
- [Zoledronic Acid affects regulation of cellular metabolic process] which results in decreased abundance of isospaglumic acid, in Kidney Tubules, Proximal, Epithelial Cells, Cell Line (PMID 28871336)
